Pathway figure: Cryptic long-chain 3-ketoacyl-ACP synthase in the Pseudomonas putida F1 unsaturated fatty acid synthesis pathway
Paper: A cryptic long-chain 3-ketoacyl-ACP synthase in the Pseudomonas putida F1 unsaturated fatty acid synthesis pathway. Huijuan Dong, et al. J Biol Chem. 2021 Aug;297(2):100920. PMC8319022, F9

Caption: Scheme of the Pseudomonas putida F1 UFA synthesis pathway. Upon inactivation of fabB, greatly increased expression (large arrow) of fabF2 resulting from inactivation of the Pput_2425 repressor replaced FabB function. Expression of fabA also was modestly increased (small arrow). FabB and FabF2 are unable to elongate palmitoleyl-ACP (C16;1) to cis-vaccenoyl-ACP (C18;1), whereas FabF1 elongates palmitoleyl-ACP (C16;1) to cis-vaccenoyl-ACP (C18;1) but is unable to perform the first elongation in UFA synthesis (cis-3-decenoyl-ACP to 3-keto, cis-5-dodecenoyl-ACP). ACP, acyl carrier protein; UFA, unsaturated fatty acid.
